MetaCyc pathway: pyoverdine I biosynthesis

9 reactions in ModelSEED biochemistry, ordered through shared intermediates.

1. rxn04786 | L-2,4-diaminobutyrate:2-oxoglutarate 4-aminotransferase | L-Glutamate + L-Aspartate4-semialdehyde <=> 2-Oxoglutarate + L-2,4-Diaminobutyrate | EC 2.6.1.-, 2.6.1.76
2. rxn21417 | RXN-11126.c | L-Glutamate + L-Lysine + L-Arginine + 2 L-Serine + L-Tyrosine + 2 L-Threonine + L-2,4-Diaminobutyrate + 2 N5-formyl-N5-hydroxy-L-ornithine <=> 12 H2O + ferribactin
3. rxn21420 | RXN-11129.c | O2 + ferribactin => H2O + H+ + Pyoverdine I
4. rxn21419 | RXN-11128.c | O2 + Ornithine + H+ => H2O + N5-hydroxy-L-ornithine
5. rxn21418 | RXN-11127.c | 10-Formyltetrahydrofolate + N5-hydroxy-L-ornithine <=> Tetrahydrofolate + N5-formyl-N5-hydroxy-L-ornithine
6. rxn42091 | unnamed reaction | 11 ATP + L-Glutamate + L-Lysine + L-Arginine + 2 L-Serine + L-Tyrosine + 2 L-Threonine + L-2,4-Diaminobutyrate + 2 N5-formyl-N5-hydroxy-L-ornithine => H2O + 11 PPi + 11 AMP + 11 H+ + ferribactin
7. rxn40919 | unnamed reaction | NADP + O2 + ferribactin => H2O + NADPH + H+ + Pyoverdine I
8. rxn42682 | unnamed reaction | NADPH + O2 + Ornithine => H2O + NADP + N5-hydroxy-L-ornithine | EC 1.14.13.195
9. rxn48439 | unnamed reaction | N5-hydroxy-L-ornithine + FORMYL-THF-GLU-N <=> N5-formyl-N5-hydroxy-L-ornithine + THF-GLU-N

Classes: Siderophore Biosynthesis; Secondary Metabolite Biosynthesis